Octoxynol
Rattus norvegicus, Comparative Toxicogenomics Database, MeSH D017830

Interactions in context:
- Octoxynol inhibits the reaction [Capsaicin results in increased activity of TRPV1 protein] (PMID 17038422)

Effects on cell and tissue processes:
- Octoxynol results in decreased cellular metabolic process, in PC12 Cells (PMID 33798505)
- Octoxynol results in decreased energy homeostasis, in Myoblasts, Cardiac, Cell Line (PMID 31445075)
- [Octoxynol results in decreased energy homeostasis] which results in decreased abundance of Adenosine Triphosphate, in Myoblasts, Cardiac, Cell Line (PMID 31445075)
